Type: synthetic organic

Targets:
1. MT1 receptor [MTNR1A] (antagonist; pKi 7.6-8.2; human; PMID 15293992, 17907131)
2. MT2 receptor [MTNR1B] (antagonist; pKi 8.9-9.2; human; PMID 15293992, 17907131)

Ligand: UCM 549